Phenylalanine metabolism in an organism that the file does not name
Subsystem of OptFlux repository model iMF721, a genome-scale metabolic model of an organism that the file does not name. It holds 7 reactions and 10 genes.
The model file names no subsystems; reactions are grouped by the subsystem or pathway that their identifiers have in BiGG, VMH, KEGG or MetaCyc, so a group may be only a fragment of its pathway.

reaction | equation | compartment | EC | gene rule | PMID
(S)-3-hydroxyacyl-CoA:NAD+ oxidoreductase | NAD + (3S)-3-Hydroxyadipyl-CoA ⇌ NADH + H+ + 3-Oxoadipyl-CoA | cytosol | 1.1.1.35 | PSHAa0011 and PSHAa0967 and PSHAa0399 and PSHAa1458 | -
L-Phenylalanine:2-oxoglutarate aminotransferase | 2-Oxoglutarate + L-Phenylalanine ⇌ L-Glutamate + Phenylpyruvate | cytosol | 2.6.1.1, 2.6.1.9 | PSHAb0492 | -
Phenylpyruvate:oxygen oxidoreductase (hydroxylating,decarboxylating) | O2 + Phenylpyruvate → CO2 + 2-Hydroxyphenylacetate | cytosol | 1.13.11.27 | PSHAa2168 | -
L-Phenylalanine,tetrahydrobiopterin:oxygen oxidoreductase | O2 + L-Phenylalanine + Tetrahydrobiopterin → H2O + L-Tyrosine + Dihydrobiopterin | cytosol | 1.14.16.1 | PSHAa2043 | -
acetaldehyde:NAD+ oxidoreductase (CoA-acetylating) | NAD + CoA + Acetaldehyde ⇌ NADH + Acetyl-CoA + H+ | cytosol | 1.2.1.10 | PSHAa0574 | -
4-hydroxy-2-oxopentanoate pyruvate-lyase | Pyruvate + Acetaldehyde ⇌ 4-Hydroxy-2-oxovalerate | cytosol | 4.1.3.39 | PSHAa2143 | -
2-oxopent-4-enoate hydratase | H2O + Oxopent-4-enoate → 4-Hydroxy-2-oxovalerate | cytosol | 4.2.1.80 | PSHAa2141 | -